neurotensin receptor 1
KEGG ortholog K04211
Symbol: NTSR1

Pathways
  Calcium signaling pathway (map04020)
  Neuroactive ligand-receptor interaction (map04080)

Functional classification
  KEGG Orthology (KO) > Brite Hierarchies > Protein families: signaling and cellular processes > G protein-coupled receptors
  G protein-coupled receptors > Rhodopsin family > Peptide > Neurotensin

Genes in model organisms
  Homo sapiens (human): NTSR1
  Mus musculus (house mouse): Ntsr1
  Rattus norvegicus (rat): Ntsr1
  Danio rerio (zebrafish): ntsr1

Cross-references
  GO: 0016492
  TC: 9.A.14.1.14

References
  Vita N et al. Cloning and expression of a complementary DNA encoding a high affinity human neurotensin receptor. FEBS Lett 317:139-42 (1993) PMID:8381365
